# H+ (part 5 of 9)
KEGG compound C00080

Reactions
* Narbomycin + 2 Reduced ferredoxin + 2 H+ + Oxygen <=> Pikromycin + 2 Oxidized ferredoxin + H2O (R06464, EC 1.14.15.33)
* 5-Oxoavermectin ''2a'' aglycone + NADPH + H+ <=> Avermectin B2a aglycone + NADP+ (R06472)
* 5-Oxoavermectin ''1a'' aglycone + NADPH + H+ <=> Avermectin B1a aglycone + NADP+ (R06473)
* 5-Oxoavermectin ''2b'' aglycone + NADPH + H+ <=> Avermectin B2b aglycone + NADP+ (R06474)
* 5-Oxoavermectin ''1b'' aglycone + NADPH + H+ <=> Avermectin B1b aglycone + NADP+ (R06475)
* 2-Methylbutanoyl-CoA + 5 Methylmalonyl-CoA + 7 Malonyl-CoA + 9 NADPH + 9 H+ <=> 6,8a-Seco-6,8a-deoxy-5-oxoavermectin ''2a'' aglycone + 12 CO2 + 13 CoA + 5 H2O + 9 NADP+ (R06480)
* 2-Methylbutanoyl-CoA + 5 Methylmalonyl-CoA + 7 Malonyl-CoA + 9 NADPH + 9 H+ <=> 6,8a-Seco-6,8a-deoxy-5-oxoavermectin ''1a'' aglycone + 12 CO2 + 13 CoA + 6 H2O + 9 NADP+ (R06481)
* 2-Methylpropanoyl-CoA + 5 Methylmalonyl-CoA + 7 Malonyl-CoA + 9 NADPH + 9 H+ <=> 6,8a-Seco-6,8a-deoxy-5-oxoavermectin ''2b'' aglycone + 12 CO2 + 13 CoA + 5 H2O + 9 NADP+ (R06482)
* 2-Methylpropanoyl-CoA + 5 Methylmalonyl-CoA + 7 Malonyl-CoA + 9 NADPH + 9 H+ <=> 6,8a-Seco-6,8a-deoxy-5-oxoavermectin ''1b'' aglycone + 12 CO2 + 13 CoA + 6 H2O + 9 NADP+ (R06483)
* Dihydroceramide + 2 Ferrocytochrome b5 + Oxygen + 2 H+ <=> N-Acylsphingosine + 2 Ferricytochrome b5 + 2 H2O (R06519, EC 1.14.19.17)
* Sphinganine + 2 Ferrocytochrome b5 + Oxygen + 2 H+ <=> Phytosphingosine + 2 Ferricytochrome b5 + H2O (R06525, EC 1.14.18.5)
* Dihydroceramide + 2 Ferrocytochrome b5 + Oxygen + 2 H+ <=> Phytoceramide + 2 Ferricytochrome b5 + H2O (R06526, EC 1.14.18.5)
* Leucocyanidin + NADPH + H+ <=> (+)-Catechin + NADP+ + H2O (R06532, EC 1.17.1.3)
* Leucodelphinidin + NADPH + H+ <=> (+)-Gallocatechin + NADP+ + H2O (R06533, EC 1.17.1.3)
* (-)-Epiafzelechin + 2 NADP+ <=> Pelargonidin + 2 NADPH + H+ (R06541, EC 1.3.1.77)
* (-)-Epicatechin + 2 NADP+ <=> Cyanidin + 2 NADPH + H+ (R06542, EC 1.3.1.77)
* (-)-Epigallocatechin + 2 NADP+ <=> Delphinidin + 2 NADPH + H+ (R06543, EC 1.3.1.77)
* 2'-Hydroxyformononetin + NADPH + H+ <=> (-)-Vestitone + NADP+ (R06562, EC 1.3.1.45)
* 2'-Hydroxybiochanin A + NADPH + H+ <=> Ferreirin + NADP+ (R06563, EC 1.3.1.45)
* p-Coumaroyl-CoA + 3 Malonyl-CoA + NADPH + H+ <=> Isoliquiritigenin + 4 CoA + 3 CO2 + NADP+ + H2O (R06568, EC 2.3.1.170)
* 5-Hydroxyferuloyl-CoA + NADPH + H+ <=> 5-Hydroxyconiferaldehyde + CoA + NADP+ (R06569, EC 1.2.1.44)
* 5-Hydroxyconiferaldehyde + NADPH + H+ <=> 5-Hydroxyconiferyl alcohol + NADP+ (R06570, EC 1.1.1.195)
* Caffeic aldehyde + NADPH + H+ <=> Caffeyl alcohol + NADP+ (R06571, EC 1.1.1.195)
* Coniferyl aldehyde + NADPH + H+ + Oxygen <=> 5-Hydroxyconiferaldehyde + NADP+ + H2O (R06572, EC 1.14.13.-)
* Coniferyl alcohol + NADPH + H+ + Oxygen <=> 5-Hydroxyconiferyl alcohol + NADP+ + H2O (R06573, EC 1.14.13.-)
* UDP-glucose + NAD+ <=> UDP-3-ketoglucose + NADH + H+ (R06594, EC 1.1.1.-)
* 5-Hydroxy-2-oxo-4-ureido-2,5-dihydro-1H-imidazole-5-carboxylate + H+ <=> (R)(-)-Allantoin + CO2 (R06605)
* Naringenin + NADPH + H+ <=> Apiforol + NADP+ (R06610, EC 1.1.1.234)
* 5,10-Methylenetetrahydrofolate + dUMP + NADPH + H+ <=> Tetrahydrofolate + dTMP + NADP+ (R06613, EC 2.1.1.148)
* cis-3,4-Leucopelargonidin + NADPH + H+ <=> Afzelechin + NADP+ + H2O (R06615, EC 1.17.1.3)
* NADPH + 2-Hydroxycyclohexan-1-one + H+ + Oxygen <=> NADP+ + 1-Oxa-2-oxo-3-hydroxycycloheptane + H2O (R06622, EC 1.14.13.22)
* dTDP-L-4-oxovancosamine + NADPH + H+ <=> dTDP-L-epivancosamine + NADP+ (R06629)
* 18-Carbamoyl-3,5,7,9,11,13,15,17-octaoxooctadecanoyl-[acp] + NADPH + H+ <=> C-9 Reduced nonaketamide + NADP+ (R06642, EC 1.1.1.-)
* Auraviketone + NADPH + H+ <=> Auramycinone + NADP+ (R06677, EC 1.1.1.362)
* Aklaviketone + NADPH + H+ <=> Aklavinone + NADP+ (R06682, EC 1.1.1.362)
* Aklavinone + NADPH + H+ + Oxygen <=> epsilon-Rhodomycinone + NADP+ + H2O (R06683, EC 1.14.13.180)
* 13-Deoxydaunorubicin + NADPH + H+ + Oxygen <=> 13-Dihydrodaunorubicin + NADP+ + H2O (R06688, EC 1.14.13.181)
* 13-Dihydrodaunorubicin + NADPH + H+ + Oxygen <=> Daunorubicin + NADP+ + 2 H2O (R06689, EC 1.14.13.181)
* Daunorubicin + NADPH + H+ + Oxygen <=> Doxorubicin + NADP+ + H2O (R06690, EC 1.14.13.181)
* 13-Deoxycarminomycin + NADPH + H+ + Oxygen <=> 13-Dihydrocarminomycin + NADP+ + H2O (R06691, EC 1.14.13.181)
* 13-Dihydrocarminomycin + NADPH + H+ + Oxygen <=> Carminomycin + NADP+ + 2 H2O (R06692, EC 1.14.13.181)
* Tetracenomycin A2 + 2 Oxygen + H2O + 2 NADPH + 2 H+ <=> Tetracenomycin C + 2 NADP+ + 2 H2O (R06704, EC 1.14.13.200)
* Tropinone + NADPH + H+ <=> Pseudotropine + NADP+ (R06734, EC 1.1.1.236)
* Phenylpropanoate + Oxygen + NADH + H+ <=> cis-3-(Carboxy-ethyl)-3,5-cyclo-hexadiene-1,2-diol + NAD+ (R06782, EC 1.14.12.19)
* trans-Cinnamate + Oxygen + NADH + H+ <=> cis-3-(3-Carboxyethenyl)-3,5-cyclohexadiene-1,2-diol + NAD+ (R06783, EC 1.14.12.19)
* cis-3-(Carboxy-ethyl)-3,5-cyclo-hexadiene-1,2-diol + NAD+ <=> 3-(2,3-Dihydroxyphenyl)propanoate + NADH + H+ (R06784, EC 1.3.1.87)
* cis-3-(3-Carboxyethenyl)-3,5-cyclohexadiene-1,2-diol + NAD+ <=> trans-2,3-Dihydroxycinnamate + NADH + H+ (R06785, EC 1.3.1.87)
* 3-(3-Hydroxyphenyl)propanoic acid + Oxygen + NADH + H+ <=> 3-(2,3-Dihydroxyphenyl)propanoate + H2O + NAD+ (R06786, EC 1.14.13.127)
* trans-3-Hydroxycinnamate + Oxygen + NADH + H+ <=> trans-2,3-Dihydroxycinnamate + H2O + NAD+ (R06787, EC 1.14.13.127)
* Apigenin + 2 NADPH + 2 H+ + Oxygen <=> 2-Hydroxy-2,3-dihydrogenistein + 2 NADP+ + H2O (R06792)
* 1,2,4-Trichlorobenzene + NADH + H+ + Oxygen <=> 3,4,6-Trichloro-cis-1,2-dihydroxycyclohexa-3,5-diene + NAD+ (R06831, EC 1.14.12.26)
* 3,4,6-Trichloro-cis-1,2-dihydroxycyclohexa-3,5-diene + NAD+ <=> 3,4,6-Trichlorocatechol + NADH + H+ (R06832, EC 1.3.1.119)
* Quinate + NADP+ <=> 3-Dehydroquinate + NADPH + H+ (R06846, EC 1.1.1.282)
* Shikimate + NAD+ <=> 3-Dehydroshikimate + NADH + H+ (R06847, EC 1.1.1.24, 1.1.1.282)
* 2,5-Dichloro-4-oxohex-2-enedioate + 2 NADH + 2 H+ <=> 2-Chloro-3-oxoadipate + Hydrochloric acid + 2 NAD+ (R06848, EC 1.3.1.32)
* Hydroquinone + NADPH + H+ + Oxygen <=> Benzene-1,2,4-triol + NADP+ + H2O (R06851, EC 1.14.13.-)
* Chlorobenzene + Oxygen + NADH + H+ <=> 3-Chloro-cis-1,2-dihydroxycyclohexa-3,5-diene + NAD+ (R06856, EC 1.14.12.26)
* 3-Chloro-cis-1,2-dihydroxycyclohexa-3,5-diene + NAD+ <=> 3-Chlorocatechol + NADH + H+ (R06857, EC 1.3.1.119)
* Bisphenol A + NADH + H+ + Oxygen <=> 1,2-Bis(4-hydroxyphenyl)-2-propanol + NAD+ + H2O (R06883, EC 1.14.-.-)
* Bisphenol A + NADH + H+ + Oxygen <=> 2,2-Bis(4-hydroxyphenyl)-1-propanol + NAD+ + H2O (R06884, EC 1.14.13.-)
* 2,2-Bis(4-hydroxyphenyl)-1-propanol + NADH + H+ + Oxygen <=> 2,3-Bis(4-hydroxyphenyl)-1,2-propanediol + NAD+ + H2O (R06888, EC 1.14.-.-)
* 4-Ethylphenol + NADPH + H+ + Oxygen <=> 1-(4'-Hydroxyphenyl)ethanol + NADP+ + H2O (R06890, EC 1.14.13.-)
* 1-(4'-Hydroxyphenyl)ethanol + NAD+ <=> 4'-Hydroxyacetophenone + NADH + H+ (R06891, EC 1.1.1.-)
* 4'-Hydroxyacetophenone + NADPH + H+ + Oxygen <=> 4-Hydroxyphenyl acetate + NADP+ + H2O (R06892, EC 1.14.13.84)
* UDP-N-acetyl-D-galactosamine + 2 NAD+ + H2O <=> UDP-N-acetyl-D-galactosaminuronic acid + 2 NADH + 2 H+ (R06894, EC 1.1.1.-)
* Divinylprotochlorophyllide + NADPH + H+ <=> Protochlorophyllide + NADP+ (R06896, EC 1.3.1.75)
* Naphthyl-2-methyl-succinyl-CoA <=> Naphthyl-2-methylene-succinyl-CoA + 2 H+ (R06905, EC 1.3.99.-)
* Naphthyl-2-hydroxymethyl-succinyl CoA <=> Naphthyl-2-oxomethyl-succinyl-CoA + 2 H+ (R06907, EC 1.1.-.-)
* 1-Methylnaphthalene + Oxygen + NADH + H+ <=> cis-1,2-Dihydroxy-1,2-dihydro-8-methylnaphthalene + NAD+ (R06909, EC 1.14.12.12)
* cis-1,2-Dihydroxy-1,2-dihydro-8-methylnaphthalene + NAD+ <=> 1,2-Dihydroxy-8-methylnaphthalene + NADH + H+ (R06910, EC 1.3.1.29)
* 3-Methylsalicylaldehyde + NAD+ + H2O <=> 3-Methylsalicylate + NADH + H+ (R06914, EC 1.2.1.-)
* 3-Methylsalicylate + Oxygen + NADH + H+ <=> 2,3-Dihydroxytoluene + NAD+ + CO2 + H2O (R06915, EC 1.14.13.1)
* 1-Methylnaphthalene + Oxygen + NADH + H+ <=> 1-Hydroxymethylnaphthalene + NAD+ + H2O (R06916, EC 1.14.13.-)
* 1-Hydroxymethylnaphthalene + NAD+ <=> 1-Naphthaldehyde + NADH + H+ (R06917, EC 1.1.1.1)
* 1-Naphthaldehyde + NAD+ + H2O <=> 1-Naphthoic acid + NADH + H+ (R06918, EC 1.2.1.-)
* 1-Naphthoic acid + Oxygen + NADH + H+ <=> cis-1,2-Dihydroxy-1,2-dihydro-8-carboxynaphthalene + NAD+ (R06919, EC 1.14.12.-)
* 2-Methylnaphthalene + Oxygen + NADH + H+ <=> (2-Naphthyl)methanol + NAD+ + H2O (R06926, EC 1.14.13.-)
* (2-Naphthyl)methanol + NAD+ <=> 2-Naphthaldehyde + NADH + H+ (R06927, EC 1.1.1.1)
* 2-Naphthaldehyde + NAD+ + H2O <=> 2-Naphthoic acid + NADH + H+ (R06928, EC 1.2.1.-)
* (2-Naphthyl)methanol + Oxygen + NADH + H+ <=> cis-1,2-Dihydroxy-1,2-dihydro-7-hydroxymethylnaphthalene + NAD+ (R06930, EC 1.14.12.12)
* cis-1,2-Dihydroxy-1,2-dihydro-7-hydroxymethylnaphthalene + NAD+ <=> 1,2-Dihydroxy-7-hydroxymethylnaphthalene + NADH + H+ (R06931, EC 1.3.1.29)
* 4-Hydroxymethylsalicylaldehyde + NAD+ + H2O <=> 4-Hydroxymethylsalicylate + NADH + H+ (R06935, EC 1.2.1.-)
* 4-Hydroxymethylsalicylate + Oxygen + NADH + H+ <=> 4-Hydroxymethylcatechol + NAD+ + H2O + CO2 (R06936, EC 1.14.13.1)
* 2-Methylnaphthalene + Oxygen + NADH + H+ <=> cis-1,2-Dihydroxy-1,2-dihydro-7-methylnaphthalene + NAD+ (R06937, EC 1.14.12.12)
* 4-Methylsalicylate + Oxygen + NADH + H+ <=> 4-Methylcatechol + NAD+ + H2O + CO2 (R06939, EC 1.14.13.1)
* (3S)-3-Hydroxyadipyl-CoA + NAD+ <=> 3-Oxoadipyl-CoA + NADH + H+ (R06941, EC 1.1.1.157, 1.1.1.35)
* Cyclohexane + Oxygen + NADH + H+ <=> Cyclohexanol + NAD+ + H2O (R06945, EC 1.14.15.3, 1.14.13.-)
* Zeaxanthin + 2 Reduced ferredoxin + 2 H+ + Oxygen <=> Antheraxanthin + 2 Oxidized ferredoxin + H2O (R06946, EC 1.14.15.21)
* Antheraxanthin + 2 Reduced ferredoxin + 2 H+ + Oxygen <=> Violaxanthin + 2 Oxidized ferredoxin + H2O (R06947, EC 1.14.15.21)
* Xanthoxin + NAD+ <=> Abscisic aldehyde + NADH + H+ (R06954, EC 1.1.1.288)
* Sulfoacetaldehyde + NAD+ + H2O <=> Sulfoacetate + NADH + H+ (R06980, EC 1.2.1.73)
* 2-Hydroxyethanesulfonate + 2 Ferricytochrome c <=> Sulfoacetaldehyde + 2 Ferrocytochrome c + 2 H+ (R06981, EC 1.1.2.-)
* S-(Hydroxymethyl)glutathione + NAD+ <=> S-Formylglutathione + NADH + H+ (R06983, EC 1.1.1.284)
* trans-Hex-2-enoyl-CoA + NADPH + H+ <=> Hexanoyl-CoA + NADP+ (R06985, EC 1.3.1.38, 1.3.1.8)
* Naphthalene + NADPH + Oxygen + H+ <=> (1R,2S)-Naphthalene 1,2-oxide + NADP+ + H2O (R07000, EC 1.14.14.1, 1.14.14.-)
* Naphthalene + NADPH + Oxygen + H+ <=> (1S,2R)-Naphthalene 1,2-oxide + NADP+ + H2O (R07001, EC 1.14.14.1, 1.14.14.-)
* 1,2-Dihydronaphthalene-1,2-diol + NADP+ <=> Naphthalene-1,2-diol + NADPH + H+ (R07015, EC 1.3.1.20)
* 1,2-Dihydronaphthalene-1,2-diol + NADPH + Oxygen + H+ <=> 1,2-Dihydroxy-3,4-epoxy-1,2,3,4-tetrahydronaphthalene + NADP+ + H2O (R07016)
* 2-Naphthol + NADPH + Oxygen + H+ <=> Naphthalene-1,2-diol + NADP+ + H2O (R07020)
* 1-Nitronaphthalene + NADPH + Oxygen + H+ <=> 1-Nitronaphthalene-7,8-oxide + NADP+ + H2O (R07021, EC 1.14.14.1, 1.14.14.-)
* 1-Nitronaphthalene + NADPH + Oxygen + H+ <=> 1-Nitronaphthalene-5,6-oxide + NADP+ + H2O (R07022, EC 1.14.14.1, 1.14.14.-)
* Arachidonate + Oxygen + NADPH + H+ <=> 14,15-EET + NADP+ + H2O (R07048, EC 1.14.14.1, 1.14.14.-)
* Arachidonate + Oxygen + NADPH + H+ <=> 11,12-EET + NADP+ + H2O (R07050, EC 1.14.14.1, 1.14.14.-)
* Arachidonate + Oxygen + NADPH + H+ <=> 8,9-EET + NADP+ + H2O (R07051, EC 1.14.14.1, 1.14.14.-)
* Arachidonate + Oxygen + NADPH + H+ <=> 5,6-EET + NADP+ + H2O (R07052, EC 1.14.14.1, 1.14.14.-)
* Arachidonate + Oxygen + NADPH + H+ <=> 16(R)-HETE + NADP+ + H2O (R07054, EC 1.14.14.1)
* Linoleate + Oxygen + NADPH + H+ <=> 9(10)-EpOME + NADP+ + H2O (R07055, EC 1.14.14.1, 1.14.14.-)
* Linoleate + Oxygen + NADPH + H+ <=> 12(13)-EpOME + NADP+ + H2O (R07056, EC 1.14.14.1, 1.14.14.-)
* 13(S)-HODE + NAD+ <=> 13-OxoODE + NADH + H+ (R07058, EC 1.1.1.-)
* GDP-4-keto-6-L-deoxygalactose + NADPH + H+ <=> GDP-L-fucose + NADP+ (R07060, EC 1.1.1.271)
* Bromobenzene + NADPH + Oxygen + H+ <=> Bromobenzene-3,4-oxide + NADP+ + H2O (R07066, EC 1.14.14.-)
* Bromobenzene + NADPH + Oxygen + H+ <=> Bromobenzene-2,3-oxide + NADP+ + H2O (R07068, EC 1.14.14.-)
* 4-Bromophenol + NADPH + Oxygen + H+ <=> 4-Bromophenol-2,3-epoxide + NADP+ + H2O (R07075, EC 1.14.14.-)
* Benzo[a]pyrene + NADPH + Oxygen + H+ <=> Benzo[a]pyrene-9,10-oxide + NADP+ + H2O (R07079, EC 1.14.14.1, 1.14.14.-)
* Benzo[a]pyrene + NADPH + Oxygen + H+ <=> Benzo[a]pyrene-7,8-oxide + NADP+ + H2O (R07080, EC 1.14.14.1, 1.14.14.-)
* Benzo[a]pyrene + NADPH + Oxygen + H+ <=> Benzo[a]pyrene-4,5-oxide + NADP+ + H2O (R07081, EC 1.14.14.1, 1.14.14.-)
* Benzo[a]pyrene-7,8-dihydrodiol + NADPH + Oxygen + H+ <=> Benzo[a]pyrene-7,8-dihydrodiol-9,10-oxide + NADP+ + H2O (R07085, EC 1.14.14.1, 1.14.14.-)
* 9-Hydroxybenzo[a]pyrene + NADPH + Oxygen + H+ <=> 9-Hydroxybenzo[a]pyrene-4,5-oxide + NADP+ + H2O (R07087, EC 1.14.14.1, 1.14.14.-)
* 1,1-Dichloroethylene + NADPH + Oxygen + H+ <=> 2,2-Dichloroacetaldehyde + NADP+ + H2O (R07088, EC 1.14.14.-)
* 1,1-Dichloroethylene + NADPH + Oxygen + H+ <=> 1,1-Dichloroethylene epoxide + NADP+ + H2O (R07089, EC 1.14.14.-)
* 1,1-Dichloroethylene + NADPH + Oxygen + H+ <=> Chloroacetyl chloride + NADP+ + H2O (R07090, EC 1.14.14.-)
* Trichloroethene + NADPH + Oxygen + H+ <=> TCE epoxide + NADP+ + H2O (R07098, EC 1.14.13.25, 1.14.14.1)
* Trichloroethene + NADPH + Oxygen + H+ <=> Chloral + NADP+ + H2O (R07099, EC 1.14.14.1, 1.14.14.-)
* Chloral hydrate + NAD+ <=> Trichloroacetate + NADH + H+ (R07104, EC 1.2.1.5)
* Chloral hydrate + NADH + H+ <=> Trichloroethanol + NAD+ + H2O (R07105, EC 1.1.1.1)
* Trichloroethanol + 2 NADPH + 2 Oxygen + 2 H+ <=> Trichloroacetate + 2 NADP+ + 3 H2O (R07107, EC 1.14.14.-)
* 1,2-Dibromoethane + NADPH + Oxygen + H+ <=> 2-Bromoacetaldehyde + NADP+ + H2O + Hydrobromic acid (R07112, EC 1.14.14.-)
* 1,2-Dibromoethane + Glutathione + H+ <=> Glutathione episulfonium ion + 2 Hydrobromic acid (R07113, EC 2.5.1.18)
* 3-Dehydro-L-gulonate 6-phosphate + H+ <=> L-Xylulose 5-phosphate + CO2 (R07125, EC 4.1.1.85)
* Sorbitol 6-phosphate + NAD+ <=> D-Fructose 6-phosphate + NADH + H+ (R07133, EC 1.1.1.140)
* D-Arabitol + NAD+ <=> D-Ribulose + NADH + H+ (R07134, EC 1.1.1.250)
* Mannitol + NAD+ <=> D-Mannose + NADH + H+ (R07135, EC 1.1.1.255)
* (2R)-3-Sulfolactate + NAD+ <=> 3-Sulfopyruvate + NADH + H+ (R07136, EC 1.1.1.337, 1.1.1.37)
* (2R)-3-Sulfolactate + NADP+ <=> 3-Sulfopyruvate + NADPH + H+ (R07137, EC 1.1.1.338)
* Isopregnanolone + NADP+ <=> 5alpha-Pregnane-3,20-dione + NADPH + H+ (R07138, EC 1.1.1.278)
* S-(Hydroxymethyl)glutathione + NADP+ <=> S-Formylglutathione + NADPH + H+ (R07140, EC 1.1.1.284)
* 2'-Deoxymugineic acid + NAD+ <=> 3''-Deamino-3''-oxonicotianamine + NADH + H+ (R07141, EC 1.1.1.285)
* 2'-Deoxymugineic acid + NADP+ <=> 3''-Deamino-3''-oxonicotianamine + NADPH + H+ (R07142, EC 1.1.1.285)
* D-Arabitol + NADP+ <=> D-Xylulose + NADPH + H+ (R07143, EC 1.1.1.287)
* D-Arabitol + NADP+ <=> D-Ribulose + NADPH + H+ (R07144, EC 1.1.1.287)
* L-Iditol + NAD+ <=> L-Sorbose + NADH + H+ (R07145, EC 1.1.1.14)
* cis-4-Hydroxy-L-proline + NAD+ <=> 4-Oxoproline + NADH + H+ (R07146, EC 1.1.1.104)
* D-Glucose + NADP+ <=> D-Glucono-1,5-lactone + NADPH + H+ (R07147, EC 1.1.1.119, 1.1.1.359)
* D-threo-Aldose + NAD+ <=> D-threo-Aldono-1,5-lactone + NADH + H+ (R07148, EC 1.1.1.122)
* 3beta-Hydroxy-4beta-methyl-5alpha-cholest-7-ene-4alpha-carboxylate + NADP+ <=> 4alpha-Methyl-5alpha-cholest-7-en-3-one + CO2 + NADPH + H+ (R07149, EC 1.1.1.170)
* dTDP-galactose + 2 NADP+ + H2O <=> dTDP-D-galacturonate + 2 NADPH + 2 H+ (R07150, EC 1.1.1.186)
* Fluoroacetaldehyde + NAD+ + H2O <=> Fluoroacetate + NADH + H+ (R07156, EC 1.2.1.69)
* CO + H2O + 2 Oxidized ferredoxin <=> CO2 + 2 Reduced ferredoxin + 2 H+ (R07157, EC 1.2.7.4)
* Aldehyde + H2O + 2 Oxidized ferredoxin <=> Carboxylate + 2 Reduced ferredoxin + 2 H+ (R07158, EC 1.2.7.5)
* D-Glyceraldehyde 3-phosphate + H2O + 2 Oxidized ferredoxin <=> 3-Phospho-D-glycerate + 2 H+ + 2 Reduced ferredoxin (R07159, EC 1.2.7.6)
* 3-Methyl-2-oxobutanoic acid + CoA + 2 Oxidized ferredoxin <=> 2-Methylpropanoyl-CoA + CO2 + 2 Reduced ferredoxin + H+ (R07160, EC 1.2.7.7)
* Acyl-CoA + NADP+ <=> trans-2,3-Dehydroacyl-CoA + NADPH + H+ (R07162, EC 1.3.1.38)
* L-Aspartate + H2O + NAD+ <=> Oxaloacetate + Ammonia + NADH + H+ (R07164, EC 1.4.1.21)
* L-Aspartate + H2O + NADP+ <=> Oxaloacetate + Ammonia + NADPH + H+ (R07165, EC 1.4.1.21)
* 5-Methyltetrahydrofolate + NAD+ <=> 5,10-Methylenetetrahydrofolate + NADH + H+ (R07168, EC 1.5.1.20, 1.5.1.54)
* (R)-Canadine + 2 NADP+ <=> Berberine + 2 NADPH + 2 H+ (R07169, EC 1.5.1.31)
* NADH + H+ + Oxygen <=> NAD+ + Hydrogen peroxide (R07171, EC 1.6.3.1, 1.6.3.3)
* NADPH + H+ + Oxygen <=> NADP+ + Hydrogen peroxide (R07172, EC 1.6.3.1)
* 2 CoA + NADP+ <=> CoA-disulfide + NADPH + H+ (R07175, EC 1.8.1.14)
* Hydrogen + NADP+ <=> NADPH + H+ (R07181, EC 1.12.1.3, 1.12.1.5)
* Benzoate + NADH + H+ + Oxygen <=> 1,6-Dihydroxycyclohexa-2,4-diene-1-carboxylate + NAD+ (R07188, EC 1.14.12.10)
* 2,3,5,6-Tetrachlorophenol + NADPH + H+ + Oxygen <=> Tetrachlorohydroquinone + NADP+ + H2O (R07191, EC 1.14.13.50)
* Ketosteroid + NADPH + H+ + Oxygen <=> Steroid ester + NADP+ + H2O (R07192, EC 1.14.13.54)
* Ketosteroid + NADPH + H+ + Oxygen <=> Steroid lactone + NADP+ + H2O (R07193, EC 1.14.13.54)
* Propylene + NADH + H+ + Oxygen <=> 1,2-Epoxypropane + NAD+ + H2O (R07194, EC 1.14.13.69)
* Phenylacetone + NADPH + H+ + Oxygen <=> Benzyl acetate + NADP+ + H2O (R07201, EC 1.14.13.92)
* Lathosterol + 2 Ferrocytochrome b5 + Oxygen + 2 H+ <=> 7-Dehydrocholesterol + 2 Ferricytochrome b5 + 2 H2O (R07215, EC 1.14.19.20)
* Tetradecanoyl-CoA + NADPH + H+ + Oxygen <=> (E)-11-Tetradecenoyl-CoA + NADP+ + 2 H2O (R07216)
* Tetradecanoyl-CoA + NADPH + H+ + Oxygen <=> (Z)-11-Tetradecenoyl-CoA + NADP+ + 2 H2O (R07217)
* 3,3',5'-Triiodo-L-thyronine + Iodide + Acceptor + H+ <=> Thyroxine + Reduced acceptor (R07230, EC 1.21.99.3)
* 9 Malonyl-CoA + 11 NADPH + 10 H+ + S-Adenosyl-L-methionine + Acyl-carrier protein <=> Dihydromonacolin L-[acyl-carrier protein] + 9 CoA + 9 CO2 + 11 NADP+ + S-Adenosyl-L-homocysteine + 6 H2O (R07251, EC 2.3.1.161)
* Acetyl-CoA + 3 Malonyl-CoA + NADPH + H+ <=> 6-Methylsalicylate + 4 CoA + 3 CO2 + NADP+ + H2O (R07253, EC 2.3.1.165)
* 4-Hydroxyphenylacetate + H+ <=> 4-Cresol + CO2 (R07312, EC 4.1.1.83)
* Alcohol + NAD+ <=> Aldehyde + NADH + H+ (R07326, EC 1.1.1.71)
* Alcohol + NADP+ <=> Aldehyde + NADPH + H+ (R07328, EC 1.1.1.2, 1.1.1.71)
* (-)-Usnic acid + NADH + H+ <=> (6R)-2-Acetyl-6-(3-acetyl-2,4,6-trihydroxy-5-methylphenyl)-3-hydroxy-6-methyl-2,4-cyclohexadien-1-one + NAD+ (R07345, EC 1.1.1.199)
* D-Sorbitol + NADP+ <=> L-Sorbose + NADPH + H+ (R07346, EC 1.1.1.289)
* n-Alkanal + NAD+ <=> Alk-2-enal + NADH + H+ (R07349, EC 1.3.1.74)
* n-Alkanal + NADP+ <=> Alk-2-enal + NADPH + H+ (R07350, EC 1.3.1.102, 1.3.1.74)
* (2R,3R)-Flavan-3-ol + 2 NAD+ <=> Anthocyanidin with a 3-hydroxy group + 2 NADH + H+ (R07351, EC 1.3.1.77)
* (2R,3R)-Flavan-3-ol + 2 NADP+ <=> Anthocyanidin with a 3-hydroxy group + 2 NADPH + H+ (R07352, EC 1.3.1.77)
* Tetrahydropteridine + NAD+ <=> Dihydropteridine + NADH + H+ (R07354, EC 1.5.1.34)
* Tetrahydropteridine + NADP+ <=> Dihydropteridine + NADPH + H+ (R07355, EC 1.5.1.34)
* NADH + H+ + Quinone <=> NAD+ + Hydroquinone (R07358, EC 1.6.5.2, 1.6.5.9)
* NADPH + H+ + Quinone <=> NADP+ + Hydroquinone (R07359, EC 1.6.5.10, 1.6.5.2)
* Senecionine + NADPH + H+ + Oxygen <=> Senecionine N-oxide + NADP+ + H2O (R07373, EC 1.14.13.101)
* L-Aspartate + NADP+ <=> Iminoaspartate + NADPH + H+ (R07407, EC 1.4.1.21)
* Choline + Oxygen + 2 Reduced ferredoxin + 2 H+ <=> Betaine aldehyde + 2 H2O + 2 Oxidized ferredoxin (R07409, EC 1.14.15.7)
* L-Aspartate + NAD+ <=> Iminoaspartate + NADH + H+ (R07410, EC 1.4.1.21, 1.4.1.29)
* gamma-Glutamyl-gamma-aminobutyraldehyde + NAD+ + H2O <=> 4-(L-gamma-Glutamylamino)butanoate + NADH + H+ (R07417, EC 1.2.1.99, 1.2.1.-)
* gamma-Glutamyl-gamma-aminobutyraldehyde + NADP+ + H2O <=> 4-(L-gamma-Glutamylamino)butanoate + NADPH + H+ (R07418, EC 1.2.1.99)
* Campest-4-en-3beta-ol + NAD+ <=> Campest-4-en-3-one + NADH + H+ (R07428)
* Campest-4-en-3-one + NADPH + H+ <=> 5alpha-Campestan-3-one + NADP+ (R07429, EC 1.3.1.22)
* 4-Hydroxycinnamyl aldehyde + NADPH + H+ <=> 4-Coumaryl alcohol + NADP+ (R07437, EC 1.1.1.195)
* Ferulate + NADPH + H+ + Oxygen <=> 5-Hydroxyferulic acid + NADP+ + H2O (R07440, EC 1.14.13.-)
* Sinapoyl aldehyde + NAD+ + H2O <=> Sinapate + NADH + H+ (R07441, EC 1.2.1.68)
* Sinapoyl aldehyde + NADP+ + H2O <=> Sinapate + NADPH + H+ (R07442, EC 1.2.1.68)
* (22S)-22-Hydroxycampest-4-en-3-one + NADPH + H+ <=> 22alpha-Hydroxy-5alpha-campestan-3-one + NADP+ (R07447, EC 1.3.1.22)
* Typhasterol + NADPH + H+ + Oxygen <=> Castasterone + NADP+ + H2O (R07470, EC 1.14.-.-)
* 6-Deoxotyphasterol + NADPH + H+ + Oxygen <=> 6-Deoxocastasterone + NADP+ + H2O (R07474, EC 1.14.-.-)
* Spermidine + NAD+ <=> Dehydrospermidine + NADH + H+ (R07477, EC 2.5.1.46)
* N-(4-Aminobutylidene)-[eIF5A-precursor]-lysine + NADH + H+ <=> [eIF5A-precursor]-deoxyhypusine + NAD+ (R07478, EC 2.5.1.46)
* 4alpha-Methyl-5alpha-ergosta-8,14,24(28)-trien-3beta-ol + NADPH + H+ <=> 4alpha-Methylfecosterol + NADP+ (R07483, EC 1.3.1.70)
* Delta7-Avenasterol + 2 Ferrocytochrome b5 + Oxygen + 2 H+ <=> 5-Dehydroavenasterol + 2 Ferricytochrome b5 + 2 H2O (R07486, EC 1.14.19.20)
* Isofucosterol + NADPH + H+ <=> beta-Sitosterol + NADP+ (R07488, EC 1.3.1.-)
* beta-Sitosterol + NADPH + H+ + Oxygen <=> Stigmasterol + NADP+ + 2 H2O (R07489, EC 1.14.19.41)
* Episterol + 2 Ferrocytochrome b5 + Oxygen + 2 H+ <=> 5-Dehydroepisterol + 2 Ferricytochrome b5 + 2 H2O (R07491, EC 1.14.19.20)
* 24-Methylenecholesterol + NADPH + H+ <=> Campesterol + NADP+ (R07493, EC 1.3.1.-)
* 4alpha-Methylzymosterol-4-carboxylate + NADP+ <=> 3-Keto-4-methylzymosterol + NADPH + H+ + CO2 (R07494, EC 1.1.1.170)
* 3-Keto-4-methylzymosterol + NADPH + H+ <=> 4alpha-Methylzymosterol + NADP+ (R07495, EC 1.1.1.270)
* Zymosterol + NADPH + H+ <=> 5alpha-Cholest-8-en-3beta-ol + NADP+ (R07498, EC 1.3.1.72)
* 14-Demethyllanosterol + NADPH + H+ <=> 4,4-Dimethyl-5alpha-cholesta-8-en-3beta-ol + NADP+ (R07499, EC 1.3.1.72)
* 5-Dehydroepisterol + NADPH + H+ + Oxygen <=> Ergosta-5,7,22,24(28)-tetraen-3beta-ol + NADP+ + 2 H2O (R07506, EC 1.14.19.41)
* 7-Dehydrodesmosterol + NADPH + H+ <=> 7-Dehydrocholesterol + NADP+ (R07507, EC 1.3.1.72)
* 14-Demethyllanosterol + 6 Ferrocytochrome b5 + 3 Oxygen + 6 H+ <=> 4alpha-Methylzymosterol-4-carboxylate + 6 Ferricytochrome b5 + 4 H2O (R07509, EC 1.14.18.9)
* Spirilloxanthin + 2 Oxygen + 4 Reduced ferredoxin + 4 H+ <=> 2-Ketospirilloxanthin + 3 H2O + 4 Oxidized ferredoxin (R07525, EC 1.14.15.9)
* 2-Ketospirilloxanthin + 2 Oxygen + 4 Reduced ferredoxin + 4 H+ <=> 2,2'-Diketospirilloxanthin + 3 H2O + 4 Oxidized ferredoxin (R07526, EC 1.14.15.9)
* alpha-Carotene + 2 Reduced ferredoxin + H+ + Oxygen <=> Zeinoxanthin + 2 Oxidized ferredoxin + H2O (R07530, EC 1.14.15.24, 1.14.-.-)
* Spheroidene + 2 Oxygen + 4 Reduced ferredoxin + 4 H+ <=> Spheroidenone + 3 H2O + 4 Oxidized ferredoxin (R07537, EC 1.14.15.9)
* Hydroxyspheroidene + 2 Oxygen + 4 Reduced ferredoxin + 4 H+ <=> Hydroxyspheroidenone + 3 H2O + 4 Oxidized ferredoxin (R07538, EC 1.14.15.9)
* beta-Carotene + 2 Reduced ferredoxin + H+ + Oxygen <=> beta-Cryptoxanthin + 2 Oxidized ferredoxin + H2O (R07558, EC 1.14.15.24, 1.14.13.-)
* beta-Cryptoxanthin + 2 Reduced ferredoxin + H+ + Oxygen <=> Zeaxanthin + 2 Oxidized ferredoxin + H2O (R07559, EC 1.14.15.24, 1.14.13.-)
* Echinenone + 2 Reduced ferredoxin + H+ + Oxygen <=> 3'-Hydroxyechinenone + 2 Oxidized ferredoxin + H2O (R07561, EC 1.14.15.24, 1.14.13.-)
* Echinenone + 2 Reduced ferredoxin + H+ + Oxygen <=> 3-Hydroxyechinenone + 2 Oxidized ferredoxin + H2O (R07562, EC 1.14.15.24)
* Canthaxanthin + 2 Reduced ferredoxin + H+ + Oxygen <=> Phoenicoxanthin + 2 Oxidized ferredoxin + H2O (R07568, EC 1.14.15.24)
* 3'-Hydroxyechinenone + 2 Reduced ferredoxin + H+ + Oxygen <=> Adonixanthin + 2 Oxidized ferredoxin + H2O (R07569, EC 1.14.15.24)
* 3-Hydroxyechinenone + 2 Reduced ferredoxin + H+ + Oxygen <=> Adonixanthin + 2 Oxidized ferredoxin + H2O (R07570, EC 1.14.15.24)
* Phoenicoxanthin + 2 Reduced ferredoxin + H+ + Oxygen <=> Astaxanthin + 2 Oxidized ferredoxin + H2O (R07572, EC 1.14.15.24)
* 7-Aminomethyl-7-carbaguanine + 2 NADP+ <=> 7-Cyano-7-carbaguanine + 2 NADPH + 2 H+ (R07605, EC 1.7.1.13)
* Enzyme N6-(dihydrolipoyl)lysine + NAD+ <=> Enzyme N6-(lipoyl)lysine + NADH + H+ (R07618, EC 1.8.1.4)
* UDP-glucuronate + NAD+ <=> UDP-L-Ara4O + CO2 + NADH + H+ (R07658, EC 1.1.1.305)
* 3-Cresol + Oxygen + NADH + H+ <=> 3-Hydroxybenzyl alcohol + NAD+ + H2O (R07665, EC 1.14.13.-)
* 3-Hydroxybenzaldehyde + NADP+ + H2O <=> 3-Hydroxybenzoate + NADPH + H+ (R07666, EC 1.2.1.7)
* 3-Hydroxybenzaldehyde + NAD+ + H2O <=> 3-Hydroxybenzoate + NADH + H+ (R07667, EC 1.2.1.28, 1.2.1.64)
* L-Galactose + NAD+ <=> L-Galactono-1,4-lactone + NADH + H+ (R07675, EC 1.1.1.122, 1.1.1.316)
* L-Galactonate + NADP+ <=> D-Galacturonate + NADPH + H+ (R07676, EC 1.1.1.365, 1.1.1.-)
* Ascorbate + 2 Ferricytochrome c <=> Dehydroascorbate + 2 Ferrocytochrome c + 2 H+ (R07679, EC 1.3.2.3)
* Anthracene + Oxygen + 2 H+ + 2 e- <=> Anthracene-9,10-dihydrodiol (R07687, EC 1.14.-.-)
* Anthracene-9,10-dihydrodiol <=> 9,10-Dihydroxyanthracene + 2 H+ (R07688, EC 1.1.-.-)
* 9,10-Dihydroxyanthracene <=> Anthraquinone + 2 H+ (R07689)
* 1,2-Dihydrophthalic acid + NAD+ <=> Phthalate + NADH + H+ (R07703, EC 1.3.1.19)
* Anthracene + Oxygen + NADH + H+ <=> Anthracene-cis-1,2-dihydrodiol + NAD+ (R07704, EC 1.14.12.12)
* Anthracene-cis-1,2-dihydrodiol + NAD+ <=> 1,2-Anthracenediol + NADH + H+ (R07705, EC 1.3.1.29)
* Nitrobenzene + Oxygen + NADH + H+ <=> Catechol + Nitrite + NAD+ (R07706, EC 1.14.12.23)
* Salicylate + NADH + Oxygen + H+ <=> 2,5-Dihydroxybenzoate + NAD+ + H2O (R07709, EC 1.14.13.172)
* Salicylate + NADPH + Oxygen + H+ <=> 2,5-Dihydroxybenzoate + NADP+ + H2O (R07710, EC 1.14.13.172)
* Liquiritigenin + NADPH + H+ + Oxygen <=> 6,7,4'-Trihydroxyflavanone + NADP+ + H2O (R07711, EC 1.14.13.-)
* 7,4'-Dihydroxyflavone + 2 NADPH + 2 H+ + Oxygen <=> 2,7,4'-Trihydroxyisoflavanone + 2 NADP+ + H2O (R07714)
* o-Nitrobenzoate + 2 NADPH + 2 H+ <=> o-Hydroxylaminobenzoate + 2 NADP+ + H2O (R07727, EC 1.7.1.-)
* 2'-Hydroxydihydrodaidzein + NADPH + H+ <=> 3,9-Dihydroxypterocarpan + NADP+ + H2O (R07728)
* o-Hydroxylaminobenzoate + 2 H+ <=> Anthranilate + H2O (R07734, EC 1.4.-.-)
* (-)-Vestitone + NADPH + H+ <=> 7,2'-Dihydroxy-4'-methoxy-isoflavanol + NADP+ (R07737, EC 1.1.1.348)
* Medicarpin + NADPH + H+ <=> (-)-Vestitol + NADP+ (R07739, EC 1.23.1.-)
* 2',7-Dihydroxy-4',5'-methylenedioxyisoflavone + NADPH + H+ <=> (+)-Sophorol + NADP+ (R07747, EC 1.3.1.45)
* (+)-Sophorol + NADPH + H+ <=> (+)-Maackiain + NADP+ + H2O (R07748)
* 2',7-Dihydroxy-4',5'-methylenedioxyisoflavone + NADPH + H+ <=> (-)-Sophorol + NADP+ (R07751, EC 1.3.1.45)
* (-)-Sophorol + NADPH + H+ <=> (-)-Maackiain + NADP+ + H2O (R07752)
* 3-Oxostearoyl-CoA + NADPH + H+ <=> 3-Hydroxyoctadecanoyl-CoA + NADP+ (R07759, EC 1.1.1.330)
* (2E)-Octadecenoyl-CoA + NADPH + H+ <=> Stearoyl-CoA + NADP+ (R07761, EC 1.3.1.93)
* 3-Oxostearoyl-[acp] + NADPH + H+ <=> (3R)-3-Hydroxyoctadecanoyl-[acyl-carrier protein] + NADP+ (R07763, EC 1.1.1.100, 2.3.1.-)
* (2E)-Octadecenoyl-[acp] + NADH + H+ <=> Octadecanoyl-[acyl-carrier protein] + NAD+ (R07765, EC 1.3.1.9, 1.3.1.-)
* [Protein]-N6-(octanoyl)-L-lysine + [Fe-S] cluster scaffold protein carrying a [4Fe-4S]2+ cluster + 2 S-Adenosyl-L-methionine + 2 Reduced [2Fe-2S] ferredoxin + 8 H+ <=> [Protein]-N6-[(R)-dihydrolipoyl]-L-lysine + [Fe-S] cluster scaffold protein + 2 Hydrogen sulfide + 4 Fe2+ + 2 L-Methionine + 2 5'-Deoxyadenosine + 2 Oxidized [2Fe-2S] ferredoxin (R07767, EC 2.8.1.8)
* Bromoxynil + 2 NADPH + 2 H+ + Oxygen <=> 2,6-Dibromohydroquinone + 2 NADP+ + Hydrogen cyanide + H2O (R07779, EC 1.14.13.50)
* 2-Bromomaleylacetate + NADH + H+ <=> 2-Maleylacetate + NAD+ + Bromide (R07781, EC 1.3.1.32)
* 4-Chloroaniline + Oxygen + 2 H+ <=> 4-Chlorocatechol + Ammonia (R07793, EC 1.14.-.-)
* 2,4-Dichloroaniline + 2 H+ <=> 4-Chloroaniline + Hydrochloric acid (R07794, EC 1.97.1.-)
* Fluoren-9-one + Oxygen + H+ + NADH <=> 1-Hydro-1,1a-dihydroxy-9-fluorenone + NAD+ (R07799, EC 1.14.12.-)
* 1-Hydro-1,1a-dihydroxy-9-fluorenone + H2O <=> 2,3-Dihydroxy-2'-carboxybiphenyl + 2 H+ (R07800, EC 1.3.-.-)
* (+)-(3S,4R)-cis-3,4-Dihydroxy-3,4-dihydrofluorene <=> 3,4-Dihydroxyfluorene + 2 H+ (R07804, EC 1.3.1.-)
* Thiobenzamide + Oxygen + NADPH + H+ <=> Thiobenzamide S-oxide + NADP+ + H2O (R07836, EC 1.14.13.-)
* Thiobenzamide S-oxide + NADPH + H+ + Oxygen <=> Thiobenzamide S,S-dioxide + NADP+ + H2O (R07837, EC 1.14.13.-)
* alpha-Cryptoxanthin + 2 Reduced ferredoxin + H+ + Oxygen <=> Lutein + 2 Oxidized ferredoxin + H2O (R07851, EC 1.14.15.24)
* 3-Hydroxy-OPC8-CoA + NAD+ <=> 3-Oxo-OPC8-CoA + NADH + H+ (R07890, EC 1.1.1.211, 1.1.1.35)
* 3-Hydroxy-OPC6-CoA + NAD+ <=> 3-Oxo-OPC6-CoA + NADH + H+ (R07894, EC 1.1.1.211, 1.1.1.35)
* 3-Hydroxy-OPC4-CoA + NAD+ <=> 3-Oxo-OPC4-CoA + NADH + H+ (R07898, EC 1.1.1.211, 1.1.1.35)
* (9Z,12Z,15Z)-Octadecatrienoyl-CoA + 2 Ferrocytochrome b5 + Oxygen + 2 H+ <=> (6Z,9Z,12Z,15Z)-Octadecatetraenoyl-CoA + 2 Ferricytochrome b5 + 2 H2O (R07933, EC 1.14.19.3)
* (3R,6Z,9Z,12Z,15Z,18Z,21Z)-3-Hydroxytetracosahexaenoyl-CoA + NAD+ <=> (6Z,9Z,12Z,15Z,18Z,21Z)-3-Oxotetracosahexaenoyl-CoA + NADH + H+ (R07936, EC 1.1.1.-)
* Caffeine + NADPH + Oxygen + H+ <=> 1,7-Dimethylxanthine + NADP+ + Formaldehyde + H2O (R07939, EC 1.14.13.179, 1.14.14.1)
* 2,3,6-Trihydroxypyridine + Oxygen + H+ <=> Maleamate + 2 H+ + CO2 (R07949)
* (3R,6Z,9Z,12Z,15Z,18Z)-3-Hydroxytetracosapentaenoyl-CoA + NAD+ <=> (6Z,9Z,12Z,15Z,18Z)-3-Oxotetracosapentaenoyl-CoA + NADH + H+ (R07952, EC 1.1.1.-)
* Caffeine + NADH + H+ + Oxygen <=> 1,7-Dimethylxanthine + NAD+ + Formaldehyde + H2O (R07954, EC 1.14.13.179)
* Caffeine + NADH + H+ + Oxygen <=> Theobromine + NAD+ + Formaldehyde + H2O (R07955, EC 1.14.13.178)
* Caffeine + NADPH + H+ + Oxygen <=> Theobromine + NADP+ + Formaldehyde + H2O (R07956, EC 1.14.13.178)
* 1,7-Dimethylxanthine + NADH + H+ + Oxygen <=> 7-Methylxanthine + NAD+ + Formaldehyde + H2O (R07957, EC 1.14.13.178)
* 1,7-Dimethylxanthine + NADPH + H+ + Oxygen <=> 7-Methylxanthine + NADP+ + Formaldehyde + H2O (R07958, EC 1.14.13.178)
* 1,7-Dimethylxanthine + NADH + H+ + Oxygen <=> 1-Methylxanthine + NAD+ + Formaldehyde + H2O (R07959, EC 1.13.12.-)
* 1,7-Dimethylxanthine + NADPH + H+ + Oxygen <=> 1-Methylxanthine + NADP+ + Formaldehyde + H2O (R07960, EC 1.13.12.-)
* Theobromine + NADH + H+ + Oxygen <=> 7-Methylxanthine + NAD+ + Formaldehyde + H2O (R07961, EC 1.14.13.179)
* Theobromine + NADPH + H+ + Oxygen <=> 7-Methylxanthine + NADP+ + Formaldehyde + H2O (R07962, EC 1.14.13.179)
* Theobromine + NADH + H+ + Oxygen <=> 3-Methylxanthine + NAD+ + Formaldehyde + H2O (R07963, EC 1.13.12.-)
* Theobromine + NADPH + H+ + Oxygen <=> 3-Methylxanthine + NADP+ + Formaldehyde + H2O (R07964, EC 1.13.12.-)
* 7-Methylxanthine + NADH + H+ + Oxygen <=> Xanthine + NAD+ + Formaldehyde + H2O (R07965, EC 1.14.13.128)
